# TtrR regulon

Organism: Shewanella sp MR-4
Source: RegPrecise 3
Regulator type: Transcription factor
Size: 5 genes in 2 operons
Method: comparative genomics reconstruction; positions are relative to the first gene's start codon

Regulated operons:
- ttrB-ttrC-ttrA. Site: CGATATGTGGAAAACCACTATAGA at -112 (score 6). Genes: ttrB (Shewmr4_0635): Tetrathionate reductase subunit B; ttrC (Shewmr4_0634): Tetrathionate reductase subunit C; ttrA (Shewmr4_0633): Tetrathionate reductase subunit A.
- ttrS-ttrR. Site: TCTATAGTGGTTTTCCACATATCG at -129 (score 6). Genes: ttrS (Shewmr4_0636): Tetrathionate reduction sensor protein TtrS; ttrR (Shewmr4_0637): Tetrathionate reduction response regulator protein TtrR, LuxR family.

Biological process: Tetrathionate reduction
Effector: Tetrathionate
Regulator family: LuxR
Regulator locus tag: Shewmr4_0637
Regulog: TtrR - Shewanellaceae
